MNXR114691: 3-deoxy-D-manno-octulosonate:oxygen 8-oxidoreductase

Reaction: 3,8-dideoxy-8-oxo-alpha-D-manno-octulosonate (MNXM146078) + H2O2 (MNXM732620) = 3-deoxy-D-manno-octulosonate (MNXM734869) + O2 (MNXM735438)
Mass and charge balanced.
EC numbers: 1.1.3.48 (3-deoxy-alpha-D-manno-octulosonate 8-oxidase)

The same reaction in each source database:
- KEGG R11394 (3-deoxy-D-manno-octulosonate:oxygen 8-oxidoreductase): 3-Deoxy-D-manno-octulosonate + Oxygen <=> 8-Dehydro-3-deoxy-D-manno-octulosonate + Hydrogen peroxide
- ModelSEED rxn42042: O2 + KDO = H2O2 + (2R,4R,5R,6S)-2,4,5-trihydroxy-6-[(1S)-1-hydroxy-2-oxoethyl]oxane-2-carboxylate
